Pathway: glycolysis
Organism: Aeropyrum pernix (strain ATCC 700893 / DSM 11879 / JCM 9820 / NBRC 100138 / K1)

Class: Carbohydrate degradation

Sub-pathway: D-glyceraldehyde 3-phosphate from glycerone phosphate
Step 1 of 1: Triosephosphate isomerase, gene tpiA (APE_1538.1), UniProt Q9YBR1, EC 5.3.1.1
  D-glyceraldehyde 3-phosphate = dihydroxyacetone phosphate [RHEA:18585]
  Location: Cytoplasm
  Evidence for the pathway: by sequence model

Sub-pathway: pyruvate from D-glyceraldehyde 3-phosphate
Step 1 of 5: Glyceraldehyde-3-phosphate dehydrogenase, gene gap (APE_0171.1), UniProt Q9YFS9, EC 1.2.1.59
  D-glyceraldehyde 3-phosphate + phosphate + NADP(+) = (2R)-3-phospho-glyceroyl phosphate + NADPH + H(+) [RHEA:10296]
  D-glyceraldehyde 3-phosphate + phosphate + NAD(+) = (2R)-3-phospho-glyceroyl phosphate + NADH + H(+) [RHEA:10300]
  Location: Cytoplasm
Step 2 of 5: Phosphoglycerate kinase, gene pgk (APE_0173.1), UniProt Q9YFS7, EC 2.7.2.3
  (2R)-3-phosphoglycerate + ATP = (2R)-3-phospho-glyceroyl phosphate + ADP [RHEA:14801]
  Location: Cytoplasm
Step 3 of 5: 2,3-bisphosphoglycerate-independent phosphoglycerate mutase, gene apgM (APE_1616.1), UniProt Q9YBI2, EC 5.4.2.12
  (2R)-2-phosphoglycerate = (2R)-3-phosphoglycerate [RHEA:15901]
  Function: Catalyzes the interconversion of 2-phosphoglycerate and 3-phosphoglycerate.
  Evidence for the pathway: by sequence model
Step 4 of 5: Enolase, gene eno (APE_2458), UniProt Q9Y927, EC 4.2.1.11
  (2R)-2-phosphoglycerate = phosphoenolpyruvate + H2O [RHEA:10164]
  Cofactors: Mg(2+)
  Location: Cytoplasm. Secreted. Cell surface
  Evidence for the pathway: by sequence model
Step 5 of 5: Pyruvate kinase, gene pyk (APE_0489), UniProt Q9YEU2, EC 2.7.1.40
  pyruvate + ATP = phosphoenolpyruvate + ADP + H(+) [RHEA:18157]
  Cofactors: a divalent metal cation
  Regulation: Not activated by classical allosteric effectors.
